Caption: The JA signaling pathway in response to biotic stresses in plants. In wheat, pathogen and insect damage activate the JA signaling pathway. When bread wheat is inoculated with Bgt, JA accumulation results in TaJAZ1 degradation to release TaMYC4, inhibiting reactive oxygen species accumulation and TaPRs expression and thereby showing resistance to Bgt. On the other hand, the chewing insect-derived effector HARP1, secreted from Helicoverpa armigera, accumulates in leaves and then interacts with JAZ to repress the interaction of COI1 and JAZ, thus preventing JAZ degradation and inactivating the expression of JA-responsive genes to decrease the plant’s resistance to insect damage. In addition, during insect herbivory, the JJW complex is disintegrated due to the rapid induction of Ca2+/calmodulin-dependent phosphorylation of JAV1, thereby de-repressing JA biosynthesis genes and causing a rapid burst of JA for plant defense. Abbreviations: HARP1, caterpillar-derived effector; ROS, reactive oxygen species; PR1/2, pathogenesis-related gene1/2; JAV1, Jasmonate-associated VQ domain protein 1; JA, jasmonic acid; JAZ, jasmonate zim domain protein; JA-Ile, jasmonic acid isoleucine; NINJA, novel interactor of JAZ; TPL, topless.
Paper: Function and Mechanism of Jasmonic Acid in Plant Responses to Abiotic and Biotic Stresses. Yun Wang, et al. Int J Mol Sci. 2021 Aug;22(16):8568. PMC8395333, F7
Pathway figure: Function and Mechanism of Jasmonic Acid in Plant Responses to Abiotic and Biotic Stresses
